Pathway figure: The proposed model
Paper: Polycystin-1 Regulates Extracellular Signal-Regulated Kinase-Dependent Phosphorylation of Tuberin To Control Cell Size through mTOR and Its Downstream Effectors S6K and 4EBP1  . Gianfranco Distefano, et al. Mol Cell Biol. 2009 May;29(9):2359-2371. PMC2668371, F9
Automatic matches of the figure's words to Homo sapiens gene names (unchecked): RHEB, MTOR, EIF4E

Caption: Schematic representation of the proposed model. (A) Schematic representation of the dual mode of regulation of tuberin and the mTOR pathway in response to growth factors, as previously proposed by Ma et al. (). Both the ERK and the Akt kinases can directly control the phosphorylation levels of tuberin, thus allowing for the double control of the pathway by growth factor receptors. (B) Proposed model for the regulation of the tuberin and mTOR pathway by PC-1. PC-1 induces activation of the PI3k/Akt pathway (), but the pool of Akt activated in response to PC-1 is not able to phosphorylate Tsc2. At the same time, PC-1 overexpression downregulates the MEK/ERK pathway (our current work), resulting in reduced phosphorylation of tuberin and thus inhibition of mTOR. In ADPKD, the absence of PC-1 would result in the upregulation of the ERKs responsible for upregulating the mTOR pathway.
